Exchange and demand reactions in an unnamed organism
Subsystem of m_156_03182016 (BioModels MODEL2204300002), a genome-scale metabolic model of an unnamed organism. It holds 6 reactions.

Boundary reactions, cytosol, leaves the system: 4-Hydroxy-benzyl alcohol; 5'-deoxyribose; 4-hydroxy-5-methyl-3(2H)-furanone; Lipoate (protein bound); Molybdopterin cytosine dinucleotide; Siroheme.